MNXR194824: (S)-hydroxynitrile lyase

Reaction: cyanide (MNXM1107738) + 4-Biphenylcarboxaldehyde (MNXM1133020) = (2S)-Hydroxy-(4-biphenyl)acetonitrile (MNXM1137222)
Not balanced or not checked.
Compounds:
- cyanide (MNXM1107738; chebi:17514), CN, charge -1, SMILES [C-]#N
- 4-Biphenylcarboxaldehyde (MNXM1133020; sabiorkM:31477), C14H12O, charge 0, SMILES CC(=O)C1=CC=C(C2=CC=CC=C2)C=C1
- (2S)-Hydroxy-(4-biphenyl)acetonitrile (MNXM1137222; sabiorkM:31478)
EC numbers: 4.1.2.47 ((S)-hydroxynitrile lyase)

The same reaction in each source database:
- SABIO-RK 15364: Cyanide + 4-Biphenylcarboxaldehyde = (2S)-Hydroxy-(4-biphenyl)acetonitrile
